# Malate synthase (Malate synthase G, glcB, UniProt P37330)

Organism: Escherichia coli K-12
EC: 2.3.3.9

## Function
Involved in catalytic activity. Accounts for almost the entire malate-synthesizing activity in cells metabolizing glyoxylate.

## Reactions catalysed
Glyoxylic acid + Water + Acetyl-CoA => Coenzyme A + Hydrogen Ion + L-Malic acid